GUCY2D
Organism: Homo sapiens
Protein name: Retinal guanylyl cyclase 1

Receptors in cell-cell communication lists:
- NECTIN3 (Nectin-3): listed by Cellinker (via LIANA), NicheNet v2
- NECTIN4 (Nectin-4): listed by Cellinker (via LIANA), NicheNet v2